Organism: Mus musculus
Source: CORUM 5.0

Subunits:
Arhgap22
Vezf1

Complex: p68RacGap-Vezf1 complex